SEED subsystem: ESAT-6 proteins secretion system in Firmicutes

This Subsystem has been initiated by RossO (SS: "282458.1-266-4-271") based solely on conserved clustering of several hypothetical ORFs in Firmicutes (scroll down for his original notes). Turns out, M.J. Pallen (7) has made similar observation before and even traced the cluster to ESAT-6 proteins and cognate secretion system in Mycobacteria. Pity, we were late!

See also related SS: ESAT-6 proteins secretion system in Actinobacteria

Variant codes:

1 = "minimal cluster" of ESAT-6-like protein EsxA and FtsK/SpoIIIE family protein EssC
2 = "full length" cluster: EsxA and EssC, plus EssA, EssB, EsaA, and EsaB
3 = "full length" cluster with additional concerved components
-1 = genome does not contain [ESAT-6-like + FtsK/SpoIIIE family protein]-related clusters

Notes:

ESAT-6, the 6 kDa early secreted protein from Mycobacterium tuberculosis, a potent T-cell antigen (9), is the prototype of a novel Esat-6/Esx family of small proteins of unknown function produced by several Gram(+) microorganisms, many of them pathogenic (4, 7, 10). The biochemical function of these proteins is still unclear, but their prominent role in virulence has been documented in Mycobacteria (reviewed in 1) and recently – in Staphylococcus aureus (3).
Conservative gene clusters encoding proteins of the ESAT-6/Esx family and the components of the putative cognate secretion system have been identified in genomes of other Gram-positive pathogens as well as, including Staphylococcus aureus, Bacillus anthracis, and Listeria monocytogenes (7). Although the level of sequence similarity between mycobacterial ESAT-6 homologs and their analogs in Firmicutes (EssxAB/YukE proteins) is very low, their inclusion in a single ESAT-6 superfamily is based on (i) conservation of the WXG motif, (ii) the protein length of ~100 AA, and – most importantly -- (iii) a tendency of the corresponding genes to cluster with other ESAT-6 family members as well as with EssC/YukA proteins – membrane-bound ATPases possessing two or more FtsK/SpoIIIE domains (7). Single copies of this domain, containing ATP_binding motif, are found in the FtsK cell division protein from E. coli and in the SpoIIIE sporulation protein from B. subtilis, where they are thought to be involved in DNA translocation. However, this domain is a specific example of the more general AAA+ domain (6), common to many ATPases involved in macromolecular secretion, including those from Gram-negative type IV protein secretion systems (7).
The clustering of the ESAT-6 and the FtsK/SpoIIIE family proteins (the “minimal ESAT-6 cluster”), preserved almost invariably in all species (i) gives credibility to categorizing the distant ESAT-6 homologs as one family and (ii) identifies the FtsK/SpoIIIE family as the most conserved (and likely most important) component of the cognate secretion system (7). Indeed, the essential role of the FtsK/SpoIIIE family proteins in the secretion of ESAT-6-homologs (and in virulence) has been demonstrated experimentally in Mycobacteria (reviewed in 2) and in S. aureus (3). Notably, other genes within the ESAT-6 cluster differ between mycobacteria (see SS: “ESAT-6 proteins secretion system in Actinobacteria”) and Firmicutes (see SS: “ESAT-6 proteins secretion system in Firmicutes”), yet their involvement in ESAT-6 secretion has been documented in each system (2, 3). The differences between the components of this novel Gram(+) secretion system in diverse species may indicate adaptations to different effector molecules. Extending a parallel with Gram(-) secretion, where secreted proteins are often components rather then targets of the translocation system, M. J. Pallen (7) has speculated that ESAT-6 family proteins are indeed a part of secretory apparatus, while effector proteins (or other macromolecules) remain to be identified and might in fact differ greatly between species. Notably, mutations in ESAT-6 cluster in M. smegmatis not only disrupt secretion of ESAT-6 and CFP-10, but also result in increased conjugal DNA transfer (11). Furthermore, the YueB protein, a B. subtilis homolog of the “putative secretion accessory protein EsaA” has been identified as the bacteriophage SPP1 receptor (8), leading the authors to speculate that membrane products of the ESAT-6 operon (YueB, YukC, and YukA) “could form a complex required for channeling the ejected DNA through the membrane."

Given its role in pathogenesis, it is noteworthy that the ESAT-6 secretion system also functions in non-pathogenic Mycobacteria, Clostridia, and other species. While the function of this secretion system is likely to be different in various bacteria, conservation of the gene cluster suggests that the core mechanism of this novel Gram(+) secretion system is largely conserved.


Open problems, conjectures:

I. Several lines of evidence suggest that ESAT-6 protein family are not the actual effectors (or at least not the only effectors) of this secretion system (7). It is tempting to speculate that large hypothetical proteins with clear amino-terminal similarity to ESAT-6 identified in B. anthracis (7) can potentially be secreted via this system. We believe that this hypothesis can be supported be the following observations:

(i) One of B. anthracis large proteins with amino-terminal similarity to ESAT-6 is located immediately downstream of the ESAT-6 gene cluster in several strains (BA2198 homologs)
(ii) Distant homologs of BA2198 are co-localized with ESAT-6 cluster in genomes of Listeria monocytogenes and S. aureus as well (Fig. 1, green arrows). These proteins display distant similarity with binary ADP-ribosylating toxins of Bacillus and Clostridia (Ran Nir-Paz, personal communication), indicating their potential involvement in virulence (currently annotated in SEED as “Lmo0066 homolog within ESAT-6 gene cluster, similarity to ADP-ribosylating toxins”)
(iii) Although N-termini of these Listeria and Staphylococcal proteins do not posses explicit similarity with the ESAT-6 family, the do contain the characteristic WXG motif.

II. An observation: the presence of species-specific tandem arrays of homologous proteins in the vicinity of the ESAT-6 secretion cluster -- is a recurrent theme in genomes of Staphylococcus aureus, Bacillus anthracis, Listeria monocytogenes, and Clostridium acetobutilicum:
(i) Different strains of S. aureus contain from 6 to 11 copies of ~160 AA hypothetical ORF (DUF600)
(ii) Different strains of Listeria harbor from none to 3 copies of “Lmo0066 homolog within ESAT-6 gene cluster, similarity to ADP-ribosylating toxins”
(iii) In Clostridium acetobutilicum up to 3 copies of a TPR-repeat-containing protein (cd00189) are present in various strains near the minimum [ESAT-6-like protein -- FtsK/SpoIIIE family protein] cluster (tetratricopeptide (TPR) repeat domains are present in various chaperone, cell-cycle, transciption, and protein transport complexes and are believed to be involved in protein-protein interaction
These proteins might be a part of the secretion apparatus or it’s potential effectors.

References:
1. Brodin, P., I.Rosenkrands, P.Andersen, S.T. Cole, Roland Brosch. 2004. ESAT-6 proteins: protective antigens and virulence factors? Trends. Microbiol, 12:500-508
2. Brodin P, Majlessi L, Marsollier L, de Jonge MI, Bottai D, Demangel C, Hinds J, Neyrolles O, Butcher PD, Leclerc C, Cole ST, Brosch R. Dissection of ESAT-6 System 1 of Mycobacterium tuberculosis and Impact on Immunogenicity and Virulence. Infect Immun. 2006 Jan;74(1):88-98.
3. Burts M.L., W.A. Williams, K.DeBord, and D.M. Missiakas. 2005. EsxA and EsxB are secreted by an ESAT-6-like system that is required for the pathogenesis of Staphylococcus aureus infections. PNAS, 102:1169 –1174
4. Cole, S.T. et al. 1998. Deciphering the biology of Mycobacterium tuberculosis from the complete genome sequence. Nature 393, 537–544
5. Gey van Pittius N. et al. 2001. The ESAT-6 gene cluster of Mycobacterium tuberculosis and other high G+C Gram-positive bacteria. Genome Biology, 2(10): research0044.1–0044.18
6. Neuwald, A.F. et al. 1999. AAA+: a class of chaperone-like ATPases associated with the assembly, operation, and disassembly of protein complexes. Genome Res. 9, 27–43
7. Pallen M.J. 2002. The ESAT-6/WXG100 superfamily – and a new Gram-positive secretion system? Trends Microbiol., 10(5):209-212
8. Sao-Jose ́C., C. Baptista, and M.A. Santos. 2004. Bacillus subtilis operon encoding a membrane receptor for bacteriophage SPP1. J. Bact, 186(24):8337–8346
9. Sørensen, A.L. et al. 1995. Purification and characterization of a low-molecular-mass T-cell antigen secreted by Mycobacterium tuberculosis. Infect. Immun. 63, 1710–1717
10. Tekaia, F. et al. 1999. Analysis of the proteome of Mycobacterium tuberculosis in silico. Tuber. Lung Dis. 79, 329–342
11. Flint J. L., J.C. Kowalski, P.K. Karnati, and K.M. Derbyshire. The RD1 virulence locus of Mycobacterium tuberculosis regulates DNA transfer in Mycobacterium smegmatis. PNAS, 101(34):12598 –12603.


Notes from original SS by RossO:

Original genomes were required to contain at least 1 of the signature columns

SIG1 = EsxA
SIG2 = EsaA
SIG3 = EssB
NSIG1 = EssC
CONS3 = EsaB
CONS4 = EssA


BEGIN COUPLING MATRIX

SIG1 SIG2 5
SIG1 SIG3 4
SIG2 SIG3 6
SIG2 NSIG1 9
SIG3 NSIG1 9

END COUPLING MATRIX

==============
Clostridium acetobutylicum ATCC 824 has SIG2 where you would expect it:

>NC_003030
Length = 3940880

Score = 189 bits (480), Expect = 3e-50
Identities = 96/96 (100%), Positives = 96/96 (100%)
Frame = -3

Query: 1 MAQISVTPEELKSQAQVYIQSKEEIDQAIQKVNSMNSTIAEEWKGQAFQAYLEQYNQLHQ 60
MAQISVTPEELKSQAQVYIQSKEEIDQAIQKVNSMNSTIAEEWKGQAFQAYLEQYNQLHQ
Sbjct: 3918693 MAQISVTPEELKSQAQVYIQSKEEIDQAIQKVNSMNSTIAEEWKGQAFQAYLEQYNQLHQ 3918514

Query: 61 TVVQFENLLESVNQQLNKYADTVAERDAQDAQSFGF 96
TVVQFENLLESVNQQLNKYADTVAERDAQDAQSFGF

Sbjct: 3918513 TVVQFENLLESVNQQLNKYADTVAERDAQDAQSFGF 3918406


===============


Bacillus subtilis:

YueB = SIG2 = EsaA in Staph. aureus
YucBA = NSIG1 = EssC in Staph. aureus
YucC = SIG3 = EssB in Staph. aureus

The authors in the following paper found that

1. At least these genes (and probably a few more) occur in an operon (in B.subtilis)

2. "yueB is the essential gene involved in the irreversible binding of SPP1 to its host."

They conjecture

3. "a putative protein complex formed by the yukE operon products could be involved in

double-stranded DNA uptake in B. subtilis.

4. "YukBA could play an auxiliary role in driving phage DNA movement across the cell membrane."

To sum up,

"We speculate that membrane products of the yukE operon (YueB, YukC, and YukBA) could
form a complex required both for proper phage binding (involving YueB) and for
channeling the ejected DNA through the membrane."

3189: Bacteriophage SPP1 adsorption protein yueB [UniProt]

J Bacteriol. 2004 December; 186(24): 8337–8346.
doi: 10.1128/JB.186.24.8337-8346.2004.

Bacillus subtilis Operon Encoding a Membrane Receptor for Bacteriophage SPP1†

Carlos São-José, Catarina Baptista, and Mário A. Santos

The results reported here have identified yueB as the essential gene involved in irreversible binding of bacteriophage SPP1 to Bacillus subtilis. First, a deletion in an SPP1-resistant (pha-2) strain, covering most of the yueB gene, could be complemented by a xylose-inducible copy of yueB inserted at amyE. Second, disruption of yueB by insertion of a pMutin4 derivative resulted in a phage resistance phenotype regardless of the presence or absence of IPTG (isopropyl-β-d-thiogalactopyranoside). YueB homologues are widely distributed in gram-positive bacteria. The protein Pip, which also serves as a phage receptor in Lactococcus lactis, belongs to the same family. yueB encodes a membrane protein of ∼120 kDa, detected in immunoblots together with smaller forms that may be processed products arising from cleavage of its long extracellular domain. Insertional inactivation of yueB and the surrounding genes indicated that yueB is part of an operon which includes at least the upstream genes yukE, yukD, yukC, and yukBA. Disruption of each of the genes in the operon allowed efficient irreversible adsorption, provided that yueB expression was retained. Under these conditions, however, smaller plaques were produced, a phenotype which was particularly noticeable in yukE mutant strains. Interestingly, such reduction in plaque size was not correlated with a decreased adsorption rate. Overall, these results provide the first demonstration of a membrane-bound protein acting as a phage receptor in B. subtilis and suggest an additional involvement of the yukE operon in a step subsequent to irreversible adsorption.

================


IN STAPH:

SIG1 = EsxA
SIG2 = EsaA
SIG3 = EssB
NSIG1 = EssC
CONS3 = EsaB
CONS4 = EssA

EsxA and EsxB are secreted by an ESAT-6-like system that is required for the pathogenesis of Staphylococcus aureus infections.

Burts ML, Williams WA, DeBord K, Missiakas DM.


Department of Microbiology, University of Chicago, Chicago, IL 60637, USA.

Mycobacterium tuberculosis secretes ESAT-6, a virulence factor that triggers cell-mediated immune responses and IFN-gamma production during tuberculosis. ESAT-6 is transported across the bacterial envelope by a specialized secretion system with a FSD (FtsK-SpoIIIE domain) membrane protein. Although the presence of ESAT-6-like genes has been identified in the genomes of other microbes, the possibility that they may encode general virulence functions has hitherto not been addressed. Herein we show that the human pathogen Staphylococcus aureus secretes EsxA and EsxB, ESAT-6-like proteins, across the bacterial envelope. Staphylococcal esxA and esxB are clustered with six other genes and some of these are required for synthesis or secretion of EsxA and EsxB. Mutants that failed to secrete EsxA and EsxB displayed defects in the pathogenesis of S. aureus murine abscesses, suggesting that this specialized secretion system may be a general strategy of human bacterial pathogenesis.